# XLP

Organism: Homo sapiens
Source: PhosphoSitePlus disease-associated sites

Proteins with decreased modification (1):
- LCK (LCK proto-oncogene, Src family tyrosine kinase): Y394-p decreased (decrease upon restimulation of XLP patient T cells); PMID 24688028
